Sodium aurothiomalate Drug Metabolism (SMP0130555, PW132223)

Organism: Homo sapiens
Category: Metabolite Pathway / Metabolic

Description
Sodium aurothiomalate is a drug that is not metabolized by the human body as determined by current research and biotransformer analysis. Sodium aurothiomalate passes through the liver and is then excreted from the body mainly through the kidney.

Proteins
Solute carrier organic anion transporter family member 1B1 (SLCO1B1, Q9Y6L6)

Compounds and other labels in the diagram
Liver; Sodium

References
PMID 29126136, PMID 10358072, PMID 10601278, PMID 10644574